Candidate Homo sapiens genes, from OCR of the figure and alias matching: POU2F3, LOX, ARHGAP31, KATNB1, F11R, TSTD1, LEPQTL1

Caption: Differential expression of lettuce JA biosynthesis pathway genes in lettuce genotypes at maturity. Synthesis of JA-Ile and MeJA from galactolipid precursors. Red color indicates significant upregulation in ‘Okeechobee’ (LSL). Graphs accompanying DE genes show expression of JA biosynthesis genes in 60184 (SSL) and ‘Okeechobee’ genotypes at mature preharvest developmental stage, presented as log2(TPM) values. Asterisks indicate significant difference in expression relative to 60184. *p < 0.05, **p < 0.01, ***p < 0.001, ****p < 0.0001. PLA1 phospholipase A1, LOX lipoxygenase, 13-HPOT (13S)-hydroperoxyoctadecatrienoic acid, AOS allene oxide synthase, 12,13-EOT 12,13-epoxyoctadecatrienoic acid, AOC allene oxide cyclase, ODPA 12-oxophytodienoic acid, OPR3 OPDA reductase 3, OPC8 3-oxo-2(2′[Z]-pentenyl)-cyclopentane-1-octanoic acid, ACX acyl-CoA oxidase, MFP multifunctional protein, KAT 3-ketoacyl-CoA thiolase, JAR1 JA-amino acid synthetase, SAM-MTase S-adenosyl-l-methionine-dependent methyltransferase, JA (+)-7-iso-jasmonic acid, JA-Ile jasmonoyl-isoleucine, MeJA methyl jasmonate
Paper: Examining preharvest genetic and morphological factors contributing to lettuce (Lactuca sativa L.) shelf-life. Kathryn Chase, et al. Sci Rep. 2024;14(NA). PMC10951199, F7
Pathway figure: Differential expression of lettuce JA biosynthesis pathway genes in lettuce genotypes at maturity
